CRISPR-associated protein Csb2
KEGG ortholog K19132
Symbol: csb2

[Functional classification]
  KEGG Orthology (KO) > Brite Hierarchies > Protein families: signaling and cellular processes > Prokaryotic defense system
  Prokaryotic defense system > CRISPR-Cas system > Type I CRISPR-Cas system > Subtype I-U factors

[References]
  Makarova KS et al. Evolution and classification of the CRISPR-Cas systems. Nat Rev Microbiol 9:467-77 (2011) doi:10.1038/nrmicro2577
